PRKAR1B (protein kinase, cAMP-dependent, regulatory, type I, beta)
Signalling relations curated in SPIKE. Organism: Homo sapiens.

- Member of: PKA regulatory subunit [cytosol] (family)
- Interacts with: WNK1 (Y2H) [PMID 20936779]; SMAD3 [PMID 14966294]; SMAD4 [PMID 14966294]